Possible Homo sapiens genes, matched automatically to the figure's text: CTNNB1, SHH, MICE, KLHL27, CD151, AN

Caption: Aberrant activation of alveolar epithelial cells (AECs) in lung fibrosis. (a) Recapitulation of the developmental pathway of AECs in lung fibrosis: (1) Wnt/β signaling: type II AEC (AEC II) and fibroblast isolated from idiopathic pulmonary fibrosis (IPF) patients overexpress the members of the Wnt/wingless pathway and exhibit excessive nuclear accumulations of β-catenin. Several Wnt ligands render fibroblasts more active. WNT1-inducible signaling protein-1 (WISP1) is upregulated in AEC II in both a murine bleomycin-induced lung fibrosis model and IPF lungs. WISP1 activates AEC II and fibroblasts. Depletion of WISP1 attenuates bleomycin-induced lung fibrosis in mice. Inhibition of Wnt/β-catenin/CREB binding protein (CBP) also ameliorates lung fibrosis of bleomycin-treated mice. (2) Sonic hedgehog (Shh) signaling: a high expression of Shh protein is seen in the epithelial cells lining honeycomb cysts in lungs affected by IPF. TGF-β induced Shh expression in cultured murine AECs, whereas Shh induced TGF-β and alpha-smooth muscle actin (α-SMA) expression in cultured murine lung fibroblasts. (b) Defect of molecules essential for epithelial integrity: (1) Shp2: AEC-specific deletion of Shp2 in mice induces deregulated surfactant homeostasis, increased AEC II apoptosis, and spontaneous inflammation-independent lung fibrosis. (2) CD151: tetraspanin CD151 is expressed at the basolateral surface of AECs and is important in maintaining AEC integrity via rigid adhesion to the basement membrane (BM). CD151-deleted cultured AECs show attenuated adhesion on the BM. CD151-KO mice exhibit spontaneous age-related lung fibrosis. (c) Acceleration of aging-related properties: (1) cell biological characteristics of aging in the IPF lungs and (2) PTEN-induced putative kinase 1 (PINK1). AEC II in IPF lungs exhibits marked accumulation of dysmorphic and dysfunctional mitochondria, defective autophagy, and decreased PINK1 expression. Lung epithelial cell-specific PINK1-deleted mice show dysmorphic and dysfunctional mitochondria and vulnerability to apoptosis. PINK1 KO mice also show increased susceptibility to lung fibrosis after both MHV68 (a murine gammaherpesvirus homologous to EBV) infection and bleomycin treatment. EMT: epithelial mesenchymal transition; ECM: extracellular matrix; TCF: T-cell factor.
Paper: Breakdown of Epithelial Barrier Integrity and Overdrive Activation of Alveolar Epithelial Cells in the Pathogenesis of Acute Respiratory Distress Syndrome and Lung Fibrosis. Shigehisa Yanagi, et al. Biomed Res Int. 2015;2015:573210. PMC4615219, F1
Pathway figure: Aberrant activation of alveolar epithelial cells (AECs) in lung fibrosis
